UDP-4-deoxy-4-formamido-beta-L-arabinose biosynthesis in Yersinia pestis

Class: Nucleotide-sugar biosynthesis

Sub-pathway: UDP-4-deoxy-4-formamido-beta-L-arabinose from UDP-alpha-D-glucuronate
Step 1 of 3: Bifunctional polymyxin resistance protein ArnA, gene arnA (YPO2420), UniProt Q8ZDX8, EC 2.1.2.13, 1.1.1.305
  UDP-alpha-D-glucuronate + NAD(+) = UDP-beta-L-threo-pentopyranos-4-ulose + CO2 + NADH [RHEA:24702]
  UDP-4-amino-4-deoxy-beta-L-arabinose + (6R)-10-formyltetrahydrofolate = UDP-4-deoxy-4-formamido-beta-L-arabinose + (6S)-5,6,7,8-tetrahydrofolate + H(+) [RHEA:24706]
  Function: Bifunctional enzyme that catalyzes the oxidative decarboxylation of UDP-glucuronic acid (UDP-GlcUA) to UDP-4-keto-arabinose (UDP-Ara4O) and the addition of a formyl group to UDP-4-amino-4-deoxy-L-arabinose (UDP-L-Ara4N) to form UDP-L-4-formamido-arabinose (UDP-L-Ara4FN). The modified arabinose is attached to lipid A and is required for resistance to polymyxin and cationic antimicrobial peptides.
  Evidence for the pathway: by sequence model
Step 2 of 3: UDP-4-amino-4-deoxy-L-arabinose--oxoglutarate aminotransferase, gene arnB (YPO2422), UniProt Q93PE0, EC 2.6.1.87
  UDP-4-amino-4-deoxy-beta-L-arabinose + 2-oxoglutarate = UDP-beta-L-threo-pentopyranos-4-ulose + L-glutamate [RHEA:24710]
  Cofactors: pyridoxal 5'-phosphate
  Function: Catalyzes the conversion of UDP-4-keto-arabinose (UDP-Ara4O) to UDP-4-amino-4-deoxy-L-arabinose (UDP-L-Ara4N). The modified arabinose is attached to lipid A and is required for resistance to polymyxin and cationic antimicrobial peptides.
  Evidence for the pathway: by sequence model
Step 3 of 3: Bifunctional polymyxin resistance protein ArnA, gene arnA (YPO2420), UniProt Q8ZDX8, EC 2.1.2.13, 1.1.1.305
  UDP-alpha-D-glucuronate + NAD(+) = UDP-beta-L-threo-pentopyranos-4-ulose + CO2 + NADH [RHEA:24702]
  UDP-4-amino-4-deoxy-beta-L-arabinose + (6R)-10-formyltetrahydrofolate = UDP-4-deoxy-4-formamido-beta-L-arabinose + (6S)-5,6,7,8-tetrahydrofolate + H(+) [RHEA:24706]
  Evidence for the pathway: by sequence model
